Equation: D-alanine + 2-oxoglutarate = D-glutamate + pyruvate
Left side:
- D-alanine [D-alanine zwitterion]: CHEBI:57416; formula C3H7NO2, charge 0; SMILES C[C@@H]([NH3+])C(=O)[O-]
- 2-oxoglutarate [2-oxoglutarate(2−)]: CHEBI:16810; formula C5H4O5, charge -2; SMILES O=C([O-])CCC(=O)C(=O)[O-]
Right side:
- D-glutamate [D-glutamate(1−)]: CHEBI:29986; formula C5H8NO4, charge -1; SMILES [NH3+][C@H](CCC(=O)[O-])C(=O)[O-]
- pyruvate: CHEBI:15361; formula C3H3O3, charge -1; SMILES CC(=O)C(=O)[O-]
Reaction SMILES (left to right): C[C@@H]([NH3+])C(=O)[O-].O=C([O-])CCC(=O)C(=O)[O-]>>[NH3+][C@H](CCC(=O)[O-])C(=O)[O-].CC(=O)C(=O)[O-]
Status: approved, chemically balanced.

Enzymes curated in Swiss-Prot (19 proteins, 19 organisms):
- Arabidopsis thaliana (Mouse-ear cress): DAAT (Q8L493; experimental; PMID:18318836)
- Bacillus sp. (strain YM-1): dat (P19938; experimental; PMID:2914916, PMID:9538014)
- Mycobacterium tuberculosis (strain ATCC 25618 / H37Rv): Rv0812 (Q79FW0; experimental; PMID:33950161)
- Bacillus licheniformis: dat (P54692)
- Bacillus subtilis (strain 168): dat (O07597)
- Listeria innocua serovar 6a (strain ATCC BAA-680 / CLIP 11262): dat (Q92B90)
- Listeria monocytogenes serotype 1/2a (strain 10403S): dat (G2JZ74)
- Listeria monocytogenes serotype 4b (strain F2365): dat (Q71Z49)
- Listeria monocytogenes serovar 1/2a (strain ATCC BAA-679 / EGD-e): dat (P0DJL9)
- Lysinibacillus sphaericus (Bacillus sphaericus): dat (P54693)
- Staphylococcus aureus (strain COL): dat (Q5HF24)
- Staphylococcus aureus (strain MRSA252): dat (Q6GFV1)
- Staphylococcus aureus (strain MSSA476): dat (Q6G8H7)
- Staphylococcus aureus (strain MW2): dat (Q8NW24)
- Staphylococcus aureus (strain Mu50 / ATCC 700699): dat (P63511)
- Staphylococcus aureus (strain N315): dat (P99090)
- Staphylococcus epidermidis (strain ATCC 12228 / FDA PCI 1200): dat (Q8CS41)
- Staphylococcus epidermidis (strain ATCC 35984 / DSM 28319 / BCRC 17069 / CCUG 31568 / BM 3577 / RP62A): dat (Q5HNG0)
- Staphylococcus haemolyticus: dat (P54694)

Literature: PMID:18318836, PMID:2914916, PMID:7626635, PMID:9696787, PMID:9538014, PMID:9485439

Enzyme classification: EC 2.6.1.21, D-amino-acid transaminase
Gene Ontology function: GO:0047810 D-alanine:2-oxoglutarate transaminase activity
Cross-references: M-CSA M0066; MetaCyc D-ALANINE-AMINOTRANSFERASE-RXN; KEGG R01148
Rhea entry RHEA:15869.
